INO80C: pathway-derived functional interactions
Reactome functional interaction network. Organism: Homo sapiens.

INO80C acts on [activation] CETN2, COPS2, COPS3, COPS4, COPS5, COPS6, COPS7A, COPS7B, COPS8, CUL4A, CUL4B, DDB1, DDB2, GPS1, RAD23B, RBX1, XPC.
INO80C is acted on by [expression control] ELF1, JUND, SP1.
INO80C is functionally linked, without direction, to [same complex, shared input] UCHL5.
INO80C is functionally linked, without direction, to [same complex] ACTB, ACTL6A, ACTR5, ACTR8, INO80, INO80B, INO80D, INO80E, MCRS1, NFRKB, RUVBL1, TFPT, YY1.